# Partial atrioventricular canal
Organism: Homo sapiens
Source: DisGeNet, disease

Members (4):
CRELD1, GATA4, GATA6, NR2F2